MNXR137632: b-ketoacyl synthetase (Iso-C7:0)

Reaction: 3-methylbutanoyl-CoA + Malonyl-acyl-carrierprotein- + 2 NADPH = CO2 + 2 NADP(+) + CoA + Iso-C7:0 ACP + H2O
Not balanced or not checked.
Compounds:
- 3-methylbutanoyl-CoA (MNXM1363975; chebi:57345), C26H40N7O17P3S, charge -4, SMILES CC(C)CC(=O)SCCNC(=O)CCNC(=O)[C@H](O)C(C)(C)COP(=O)([O-])OP(=O)([O-])OC[C@H]1O[C@@H](N2C=NC3=C2N=CN=C3N)[C@H](O)[C@@H]1OP(=O)([O-])[O-]
- Malonyl-acyl-carrierprotein- (MNXM731940; seedM:cpd11492)
- NADPH (MNXM738702; chebi:57783), C21H26N7O17P3, charge -4, SMILES NC(=O)C1=CN([C@@H]2O[C@H](COP(=O)([O-])OP(=O)([O-])OC[C@H]3O[C@@H](N4C=NC5=C4N=CN=C5N)[C@H](OP(=O)([O-])[O-])[C@@H]3O)[C@@H](O)[C@H]2O)C=CC1
- CO2 (MNXM13; chebi:16526), CO2, charge 0, SMILES O=C=O
- NADP(+) (MNXM5; chebi:58349), C21H25N7O17P3, charge -3, SMILES NC(=O)C1=CC=C[N+]([C@@H]2O[C@H](COP(=O)([O-])OP(=O)([O-])OC[C@H]3O[C@@H](N4C=NC5=C4N=CN=C5N)[C@H](OP(=O)([O-])[O-])[C@@H]3O)[C@@H](O)[C@H]2O)=C1
- CoA (MNXM727276; chebi:57287), C21H32N7O16P3S, charge -4, SMILES CC(C)(COP(=O)([O-])OP(=O)([O-])OC[C@H]1O[C@@H](N2C=NC3=C2N=CN=C3N)[C@H](O)[C@@H]1OP(=O)([O-])[O-])[C@@H](O)C(=O)NCCC(=O)NCCS
- Iso-C7:0 ACP (MNXM7450; seedM:cpd17014)
- H2O (WATER; mnx:WATER), H2O, charge 0, SMILES [H]O[H]
EC numbers: 2.3.1.41 (beta-ketoacyl-[acyl-carrier-protein] synthase I)

The same reaction in each source database:
- ModelSEED rxn13677 (b-ketoacyl synthetase (Iso-C7:0); C70ISN): 2 NADPH + 3 H+ + Isovaleryl-CoA + Malonyl-acyl-carrierprotein- = H2O + 2 NADP + CoA + CO2 + Iso-C7:0 ACP
